MNXR183755: gamma-glutamylhistamine synthase

Reaction: ATP (MNXM3) + histamine (MNXM635) + L-glutamate (MNXM741173) = ADP (MNXM40333) + phosphate (MNXM9)
Not balanced or not checked.
Compounds:
- ATP (MNXM3; chebi:30616), C10H12N5O13P3, charge -4, SMILES NC1=NC=NC2=C1N=CN2[C@@H]1O[C@H](COP(=O)([O-])OP(=O)([O-])OP(=O)([O-])[O-])[C@@H](O)[C@H]1O
- histamine (MNXM635; chebi:58432), C5H10N3, charge 1, SMILES [NH3+]CCC1=CNC=N1
- L-glutamate (MNXM741173; chebi:29985), C5H8NO4, charge -1, SMILES [NH3+][C@@H](CCC(=O)[O-])C(=O)[O-]
- ADP (MNXM40333; chebi:456216), C10H12N5O10P2, charge -3, SMILES NC1=NC=NC2=C1N=CN2[C@@H]1O[C@H](COP(=O)([O-])OP(=O)([O-])[O-])[C@@H](O)[C@H]1O
- phosphate (MNXM9; chebi:43474), HO4P, charge -2, SMILES [H]OP(=O)([O-])[O-]
EC numbers: 6.3.2.18 (gamma-glutamylhistamine synthase)

The same reaction in each source database:
- ModelSEED rxn40941: ATP + L-Glutamate + Histamine = ADP + Phosphate + H+
